2-(1-carboxy-2-(3-(3,5-dichlorobenzyl)-3H-imidazol-4-yl)ethylamino)-4-methylpentanoic acid
Homo sapiens, Comparative Toxicogenomics Database, MeSH C486469

2-(1-carboxy-2-(3-(3,5-dichlorobenzyl)-3H-imidazol-4-yl)ethylamino)-4-methylpentanoic acid results in decreased activity of protein:
- ACE, ACE2 (PMID 26851370)

2-(1-carboxy-2-(3-(3,5-dichlorobenzyl)-3H-imidazol-4-yl)ethylamino)-4-methylpentanoic acid affects the metabolism of protein:
- AGT (PMID 27649628)

Interactions in context:
- [2-(1-carboxy-2-(3-(3,5-dichlorobenzyl)-3H-imidazol-4-yl)ethylamino)-4-methylpentanoic acid affects the metabolism of AGT protein] which results in decreased abundance of angiotensin I (1-7) (PMID 27649628)
- N-benzyloxycarbonylprolylprolinal promotes the reaction [[2-(1-carboxy-2-(3-(3,5-dichlorobenzyl)-3H-imidazol-4-yl)ethylamino)-4-methylpentanoic acid affects the metabolism of AGT protein] which results in decreased abundance of angiotensin I (1-7)] (PMID 27649628)
